Data on one enzyme class from the literature (BRENDA)

Natural substrates and products:
- abscisic aldehyde + H2O + O2 -> abscisate + H2O2; Solanum lycopersicum, Triticum aestivum, Vaccinium myrtillus, Arabidopsis thaliana, Pisum sativum [Szepesi 2009, Galle 2013, Karppinen 2013, Yang 2014, Zdunek-Zastocka 2013]
- abscisic aldehyde + H2O + O2 -> abscisate + H2O2 (the AAO3 gene product plays a major role in abscisic acid biosynthesis in seed); Arabidopsis sp. [Gonzalez-Guzman 2004]
- abscisic aldehyde + H2O + O2 -> abscisate + H2O2 (the enzyme catalyzes the final step of abscisic acid biosynthesis, specifically in rosette leaves); Arabidopsis sp. [Seo 2000]
- abscisic aldehyde + H2O + O2 -> abscisate + H2O2 (the enzyme catalyzes the final step of abscisic acid biosynthesis. AAO3 is the AAO that plays a major role in abscisic acid biosynthesis in seeds as well as in leaves); Arabidopsis sp. [Seo 2004]
- abscisic aldehyde + H2O + O2 -> abscisate + H2O2 (the enzyme catalyzes the final step of abscisic acid biosynthesis. NO detectable activity in guard cells of nonstressed rosette or wet-control leaves); Arabidopsis thaliana [Koiwai 2004]

Substrates and products:
- confirmation of superoxide generation by AAO1 and AAO3 by monitoring the reduction of the tetrazolium salt XTT due to O2-; Arabidopsis thaliana [Zarepour 2012]
- 1-naphthaldehyde + H2O + O2 -> naphthalene-1-carboxylate + H2O2 (substrate activity assay); Solanum lycopersicum [Szepesi 2009]
- abscisic aldehyde + 2,6-dichloroindophenol -> abscisic acid + H2O2 (2,6-dichloroindophenol i.e. DCIP used as electron acceptor, natural electron acceptor is oxygen; product: rate of H2O2 formation increases in the presence of superoxide dismutase, indicating that in addition to the two-electron reduction of molecular oxygen, AAO1 and AAO3 also catalyze a one-electron transfer to molecular oxygen, leading to the formation of superoxide ion, O2-); Arabidopsis thaliana [Zarepour 2012]
- benzaldehyde + 2,6-dichloroindophenol -> benzoic acid + H2O2 (2,6-dichloroindophenol i.e. DCIP used as electron acceptor, natural electron acceptor is oxygen; product: rate of H2O2 formation increases in the presence of superoxide dismutase, indicating that in addition to the two-electron reduction of molecular oxygen, AAO1 and AAO3 also catalyze a one-electron transfer to molecular oxygen, leading to the formation of superoxide ion, O2-); Arabidopsis thaliana [Zarepour 2012]
- heptaldehyde + 2,6-dichloroindophenol -> heptanoic acid + H2O2 (2,6-dichloroindophenol i.e. DCIP used as electron acceptor, natural electron acceptor is oxygen; product: rate of H2O2 formation increases in the presence of superoxide dismutase, indicating that in addition to the two-electron reduction of molecular oxygen, AAO1 and AAO3 also catalyze a one-electron transfer to molecular oxygen, leading to the formation of superoxide ion, O2-); Arabidopsis thaliana [Zarepour 2012]
- indole-3-aldehyde + H2O + O2 -> indole-3-carboxylate + H2O2; Triticum aestivum [Galle 2013]
- indole-3-aldehyde + H2O + O2 -> indole-3-carboxylate + H2O2 (substrate activity assay); Solanum lycopersicum [Szepesi 2009]
- indole-3-carbaldehyde + 2,6-dichloroindophenol -> indole-3-carboxylate + H2O2 (2,6-dichloroindophenol i.e. DCIP used as electron acceptor, natural electron acceptor is oxygen; product: rate of H2O2 formation increases in the presence of superoxide dismutase, indicating that in addition to the two-electron reduction of molecular oxygen, AAO1 and AAO3 also catalyze a one-electron transfer to molecular oxygen, leading to the formation of superoxide ion, O2-); Arabidopsis thaliana [Zarepour 2012]
- NADH + O2 -> NAD+ + O2- (oxidation of NADH by AAO1 and AAO3, no oxidation of NADPH by AAO1 or AAO3; product: for confirmation, O2--dependent reduction of cytochrome c monitored, oxidation of NADH by AAO1 and AAO3 does not result in detectable levels of H2O2); Arabidopsis thaliana [Zarepour 2012]

Cofactors:
- presence of all prosthetic groups confirmed by UVvis spectroscopy; Arabidopsis thaliana [Zarepour 2012]
- molybdenum cofactor; Arabidopsis thaliana [Yang 2014]

Metals and ions:
- Mo (MoCo-containing enzyme); Solanum lycopersicum [Sagi 1999]
- Mo (molybdoenzyme); Solanum lycopersicum [Marin 1997]
- Molybdenum (MoCo-containing enzyme); Solanum lycopersicum [Sagi 1999]

Inhibitors (-):
- not inhibited by iodoacetamide and ethanol; Pisum sativum [Zdunek-Zastocka 2013]
- cyanide (the ability of AAO1 and AAO3 to reduce 2,6-dichloroindophenol is abrogated when the enzymes are pre-treated with cyanide, NADH oxidation activity of AAO1 and AAO3 is highly sensitive to cyanide treatment); Arabidopsis thaliana [Zarepour 2012]
- diphenylene iodonium (DPI i.e. diphenylene iodonium, in the presence of DPI aldehyde oxidation activities of AAO1 and AAO3 are strongly reduced to 116%, NADH oxidation activity of AAO1 and AAO3 is highly sensitive to DPI treatment); Arabidopsis thaliana [Zarepour 2012]
- diphenyleneiodonium (16% residual activity at 0.05 mM); Pisum sativum [Zdunek-Zastocka 2013]
- estradiol (60% residual activity at 0.1 mM); Pisum sativum [Zdunek-Zastocka 2013]
- menadione (78% residual activity at 0.1 mM); Pisum sativum [Zdunek-Zastocka 2013]
- methanol (complete inhibition at 2% (v/v)); Pisum sativum [Zdunek-Zastocka 2013]
- p-hydroxymercuribenzoate (62% residual activity at 0.1 mM); Pisum sativum [Zdunek-Zastocka 2013]
- potassium cyanide (13% residual activity at 1 mM); Pisum sativum [Zdunek-Zastocka 2013]

KM:
- 0.0051 mM for abscisic aldehyde (at pH 7.5 and 30°C); Pisum sativum [Zdunek-Zastocka 2013]

Specific activity:
- in the presence of diphenylene iodonium, aldehyde oxidation activities of AAO1 and AAO3 are strongly reduced to 116%; Arabidopsis thaliana [Zarepour 2012]
- 0.093 µmol/min/mg (heptaldehyde oxidation by AAO1, pH not specified in the publication, temperature not specified in the publication); Arabidopsis thaliana [Zarepour 2012]
- 0.11 µmol/min/mg (benzaldehyde oxidation by AAO1, pH not specified in the publication, temperature not specified in the publication); Arabidopsis thaliana [Zarepour 2012]
- 0.146 µmol/min/mg (benzaldehyde oxidation by AAO3, pH not specified in the publication, temperature not specified in the publication); Arabidopsis thaliana [Zarepour 2012]
- 0.204 µmol/min/mg (indole-3-carbaldehyde oxidation by AAO3, pH not specified in the publication, temperature not specified in the publication); Arabidopsis thaliana [Zarepour 2012]
- 0.215 µmol/min/mg (NADH oxidation by AAO1, pH not specified in the publication, temperature not specified in the publication); Arabidopsis thaliana [Zarepour 2012]
- 0.515 µmol/min/mg (abscisic aldehyde oxidation by AAO1, pH not specified in the publication, temperature not specified in the publication); Arabidopsis thaliana [Zarepour 2012]
- 0.517 µmol/min/mg (heptaldehyde oxidation by AAO3, pH not specified in the publication, temperature not specified in the publication); Arabidopsis thaliana [Zarepour 2012]
- 0.53 µmol/min/mg (NADH oxidation by AAO3, pH not specified in the publication, temperature not specified in the publication); Arabidopsis thaliana [Zarepour 2012]
- 0.558 µmol/min/mg (indole-3-carbaldehyde oxidation by AAO1, pH not specified in the publication, temperature not specified in the publication); Arabidopsis thaliana [Zarepour 2012]
- 0.635 µmol/min/mg (abscisic aldehyde oxidation by AAO3, pH not specified in the publication, temperature not specified in the publication); Arabidopsis thaliana [Zarepour 2012]

Function:
- physiological function (enzyme overexpression in nap leaves suppresses the stay-green phenotype under extended darkness); Arabidopsis thaliana [Yang 2014]
- physiological function (mutation and overexpression decreases and increases abscisic acid levels, respectively, in seedling shoots and roots. A AO3 mutant exhibits earlier seed germination, increased seedling growth, and decreased drought tolerance, as well as increased grain yield); Oryza sativa [Shi 2021]

Expression:
- up-regulated (during a progressively (but not rapidly) induced drought, the level of AO3 transcript increases significantly in the roots and leaves); Pisum sativum [Zdunek-Zastocka 2013]
- up-regulated (expression is induced by exogenous abscisic acid and by mannitol); Oryza sativa [Shi 2021]
- up-regulated (gene expression is induced by osmotic stress caused by treatment with PEG 6000 (100-400 mOsm)); Triticum aestivum [Galle 2013]

Source tissue:
- flower; Oryza sativa [Shi 2021]
- fruit; Vaccinium myrtillus [Karppinen 2013]
- guard cell (AAO3 mRNA expression in guard cells of dehydrated rosette leaves); Arabidopsis thaliana [Koiwai 2004]
- leaf; Pisum sativum, Arabidopsis sp., Triticum aestivum, Vaccinium myrtillus, Arabidopsis thaliana, Oryza sativa [Zdunek 2001, Seo 2004, Galle 2013, Karppinen 2013, Yang 2014, Zdunek-Zastocka 2013, Shi 2021]
- leaf (AAO3 mRNA expression in guard cells of dehydrated rosette leaves); Arabidopsis thaliana [Koiwai 2004]
- leaf (rosette); Arabidopsis sp. [Seo 2000]
- root; Solanum lycopersicum, Triticum aestivum, Pisum sativum, Oryza sativa [Sagi 1999, Szepesi 2009, Galle 2013, Zdunek-Zastocka 2013, Shi 2021]
- rosette leaf (extracts from drought stressed leaves, AAO3); Arabidopsis thaliana [Zarepour 2012]
- seed; Arabidopsis sp. [Seo 2004]
- seed (germinating seed); Oryza sativa [Shi 2021]
- seed (the enzyme expression is highest in seeds of fully ripe berries); Vaccinium myrtillus [Karppinen 2013]
- seedling (AAO1); Arabidopsis thaliana [Zarepour 2012]
- shoot; Solanum lycopersicum, Triticum aestivum [Sagi 1999, Szepesi 2009, Galle 2013]

Subunits:
- homodimer (2 * 150000, SDS-PAGE); Pisum sativum [Zdunek-Zastocka 2013]

Molecular weight:
- 150000 Da (2 * 150000, SDS-PAGE); Pisum sativum [Zdunek-Zastocka 2013]
- 302000 Da (gel filtration); Pisum sativum [Zdunek-Zastocka 2013]

pH optimum:
- 8.5 (activity assay); Solanum lycopersicum [Szepesi 2009]

Temperature optimum:
- 25 °C (activity assay); Solanum lycopersicum [Szepesi 2009]

Cloning:
- cDNAs of AAO1 and AAO3 expressed in Pichia pastoris to obtain recombinant homodimeric AAO1 and AAO3 proteins with His6-tag; Arabidopsis thaliana [Zarepour 2012]
- expressed in Pichia pastoris strain KM71H; Pisum sativum [Zdunek-Zastocka 2013]

Purification:
- by affinity chromatography with nickel-nitrilotriacetic acid-agarose under native conditions, further purification by anion exchange chromatography; Arabidopsis thaliana [Zarepour 2012]
- DEAE-Sepharose column chromatography, Ni-IDA resin column chromatography, and Superdex 200 gel filtration; Pisum sativum [Zdunek-Zastocka 2013]

Enzyme: EC 1.2.3.14: abscisic-aldehyde oxidase.
Synonyms: AAO, AAO1, AAO2, AAO3, ABA aldehyde oxidase, ABA-specific aldehyde oxidase, abscisic aldehyde oxidase, abscisic aldehyde oxidase 3, AO-3, AO3, AOd, AOdelta, Arabidopsis aldehyde oxidase 3, EC 1.2.3.1
KEGG pathways: Biosynthesis of secondary metabolites; Carotenoid biosynthesis
MetaCyc pathways: abscisic acid biosynthesis
Protein:
- Arabidopsis sp., Pisum sativum, Solanum lycopersicum, Vaccinium myrtillus, Oryza sativa [Seo 2000, Zdunek 2001, Seo 2004, Sagi 1999, Karppinen 2013, Shi 2021]
- L. cv. Rio Fuego; Solanum lycopersicum [Szepesi 2009]
- cultivars Kobomugi and GK Othalom; Triticum aestivum [Galle 2013]
- cv Viviani. Abscisic acid-deficient mutants, impaired in both abscisic-aldehyde oxidase and xanthine dehydrogenase activity; Nicotiana plumbaginifolia [Leydecker 1995]
- ecotype Columbia, molecular characterization of aao3-2 and aao-3-3 alleles; Arabidopsis sp. [Gonzalez-Guzman 2004]
- mutant lacking ABA aldehydeoxidase; Solanum lycopersicum [Marin 1997]
- AAO3 (Q7G9P4); Arabidopsis thaliana [Koiwai 2004, Zarepour 2012]
- AAO3 (Q7G9P4) (ecotype Columbia-0); Arabidopsis thaliana [Yang 2014]
- AO3 (B0LB01); Pisum sativum [Zdunek-Zastocka 2013]
Names used:
- AAO; Solanum lycopersicum [Szepesi 2009]
- AAO1; Arabidopsis thaliana [Zarepour 2012]
- AAO2 (isozyme); Triticum aestivum [Galle 2013]
- AAO3; Arabidopsis sp., Arabidopsis thaliana [Seo 2004, Koiwai 2004, Zarepour 2012, Yang 2014]
- AAO3 (isozyme); Triticum aestivum [Galle 2013]
- ABA aldehyde oxidase; Nicotiana plumbaginifolia, Solanum lycopersicum [Leydecker 1995, Marin 1997]
- ABA-specific aldehyde oxidase; Vaccinium myrtillus [Karppinen 2013]
- abscisic aldehyde oxidase; Arabidopsis sp., Solanum lycopersicum, Triticum aestivum [Seo 2004, Szepesi 2009, Galle 2013]
- abscisic aldehyde oxidase 3; Arabidopsis sp. [Gonzalez-Guzman 2004]
- AO-3; Pisum sativum [Zdunek 2001]
- AO3; Pisum sativum, Oryza sativa [Zdunek-Zastocka 2013, Shi 2021]
- AOd; Arabidopsis sp. [Seo 2004]
- AOdelta; Arabidopsis sp. [Seo 2000]
- Arabidopsis aldehyde oxidase 3; Arabidopsis thaliana [Koiwai 2004]
- EC 1.2.3.1 (formerly); Triticum aestivum [Galle 2013]

References:
[Seo 2000] Seo, M.; Peeters, A.J.M.; Koiwai, H.; Oritani, T.; Marion-Poll, A.; Zeevaart, J.A.D.; Koornneef, M.; Kamiya, Y.; Koshiba, T. The Arabidopsis aldehyde oxidase 3 (AAO3) gene product catalyzes the final step in abscisic acid biosynthesis in leaves (2000), Proc. Natl. Acad. Sci. USA, 97, 12908-12913.
[Leydecker 1995] Leydecker, M.T.; Moureaux, T.; Kraepiel, Y.; Schnorr, K.; Caboche, M. Molybdenum cofactor mutants, specifically impaired in xanthine dehydrogenase activity and abscisic acid biosynthesis, simultaneously overexpress nitrate reductase (1995), Plant Physiol., 107, 1427-1431.
[Zdunek 2001] Zdunek, E.; Lips, S.H. Transport and accumulation rates of abscisic acid and aldehyde oxidase activity in Pisum sativum L. in response to suboptimal growth conditions (2001), J. Exp. Bot., 52, 1269-1276.
[Seo 2004] Seo, M.; Aoki, H.; Koiwai, H.; Kamiya, Y.; Nambara, E.; Koshiba, T. Comparative studies on the Arabidopsis aldehyde oxidase (AAO) gene family revealed a major role of AAO3 in ABA biosynthesis in seeds (2004), Plant Cell Physiol., 45, 1694-1703.
[Sagi 1999] Sagi, M.; Fluhr, R.; Lips, S.H. Aldehyde oxidase and xanthine dehydrogenase in a flacca tomato mutant with deficient abscisic acid and wilty phenotype (1999), Plant Physiol., 120, 571-577.
[Koiwai 2004] Koiwai, H.; Nakaminami, K.; Seo, M.; Mitsuhashi, W.; Toyomasu, T.; Koshiba, T. Tissue-specific localization of an abscisic acid biosynthetic enzyme, AAO3, in Arabidopsis (2004), Plant Physiol., 134, 1697-1707.
[Gonzalez-Guzman 2004] Gonzalez-Guzman, M.; Abia, D.; Salinas, J.; Serrano, R.; Rodriguez, P.L. Two new alleles of the abscisic aldehyde oxidase 3 gene reveal its role in abscisic acid biosynthesis in seeds (2004), Plant Physiol., 135, 325-333.
[Marin 1997] Marin, E.; Marion-Poll, A. Tomato flacca mutant is impaired in ABA aldehyde oxidase and xanthine dehydrogenase activities (1997), Plant Physiol. Biochem., 35, 369-372.
[Szepesi 2009] Szepesi, A.; Csiszar, J.; Gemes, K.; Horvath, E.; Horvath, F.; Simon, M.L.; Tari, I. Salicylic acid improves acclimation to salt stress by stimulating abscisic aldehyde oxidase activity and abscisic acid accumulation, and increases Na+ content in leaves without toxicity symptoms in Solanum lycopersicum L (2009), J. Plant Physiol., 166, 914-925.
[Galle 2013] Galle, A.; Csiszar, J.; Benyo, D.; Laskay, G.; Leviczky, T.; Erdei, L.; Tari, I. Isohydric and anisohydric strategies of wheat genotypes under osmotic stress: Biosynthesis and function of ABA in stress responses (2013), J. Plant Physiol., 170, 1389-1399.
[Zarepour 2012] Zarepour, M.; Simon, K.; Wilch, M.; Nielaender, U.; Koshiba, T.; Seo, M.; Lindel, T.; Bittner, F. Identification of superoxide production by Arabidopsis thaliana aldehyde oxidases AAO1 and AAO3 (2012), Plant Mol. Biol., 80, 659-671.
[Karppinen 2013] Karppinen, K.; Hirvelae, E.; Nevala, T.; Sipari, N.; Suokas, M.; Jaakola, L. Changes in the abscisic acid levels and related gene expression during fruit development and ripening in bilberry (Vaccinium myrtillus L.) (2013), Phytochemistry, 95, 127-134.
[Yang 2014] Yang, J.; Worley, E.; Udvardi, M. A NAP-AAO3 regulatory module promotes chlorophyll degradation via ABA biosynthesis in Arabidopsis leaves (2014), Plant Cell, 26, 4862-4874.
[Zdunek-Zastocka 2013] Zdunek-Zastocka, E.; Sobczak, M. Expression of Pisum sativum PsAO3 gene, which encodes an aldehyde oxidase utilizing abscisic aldehyde, is induced under progressively but not rapidly imposed drought stress (2013), Plant Physiol. Biochem., 71, 57-66.
[Shi 2021] Shi, X.; Tian, Q.; Deng, P.; Zhang, W.; Jing, W. The rice aldehyde oxidase OsAO3 gene regulates plant growth, grain yield, and drought tolerance by participating in ABA biosynthesis (2021), Biochem. Biophys. Res. Commun., 548, 189-195 .